Organism: Homo sapiens
Category: Metabolic

## Summary
Metabolites of Clenbuterol are predicted with biotransformer.

## Proteins
Cytochrome P450 3A4 (CYP3A4, P08684)

## Compounds and other labels in the diagram
Clenbuterol; Liver

## References
PMID 35536252

Pathway: Clenbuterol Predicted Metabolism Pathway new (PW176004)